Gene set: JURGEN_CAT2_EARLY_STEM_DN
Species: Arabidopsis thaliana
Database: PlantGSEA
Description: Cat 2 (early down) in stem expression cluster (Arabidopsis) (TableS4 PubmedID:15918878)
Collection: Literature

Genes (24):
- AGL42 (AGAMOUS-like 42)
- ARF6 (auxin response factor 6)
- ARF8 (auxin response factor 8)
- AT1G77200 (Integrase-type DNA-binding superfamily protein)
- AT3G45310 (Cysteine proteinases superfamily protein)
- AT3G61950 (basic helix-loop-helix (bHLH) DNA-binding superfamily protein)
- AT4G13620 (Integrase-type DNA-binding superfamily protein)
- AT4G32800 (Integrase-type DNA-binding superfamily protein)
- AT4G33970 (Leucine-rich repeat (LRR) family protein)
- AT5G07040 (RING/U-box superfamily protein)
- AT5G08750 (RING/FYVE/PHD zinc finger superfamily protein)
- BZIP34 (Basic-leucine zipper (bZIP) transcription factor family protein)
- HB17 (homeobox-leucine zipper protein 17)
- LRL2 (LJRHL1-like 2)
- MYB3R-4 (myb domain protein 3r-4)
- MYB49 (myb domain protein 49)
- NAC028 (NAC domain containing protein 28)
- NAC071 (NAC domain containing protein 71)
- RR12 (response regulator 12)
- SEP4 (K-box region and MADS-box transcription factor family protein)
- SPL13A (Squamosa promoter-binding protein-like (SBP domain) transcription factor family protein)
- TCP10 (TCP domain protein 10)
- TLP9 (tubby-like protein 9)
- WRKY64 (WRKY DNA-binding protein 64)
